Mugineic acid (cpd11182) in ModelSEED biochemistry

formula C12H18N2O8, charge -2, mass 318.0; SMILES O=C([O-])[C@@H]([NH2+]CC[C@H](O)C(=O)[O-])[C@@H](O)CN1CC[C@H]1C(=O)[O-]; InChIKey GJRGEVKCJPPZIT-JBDRJPRFSA-L

Synonyms: (2S)-1-[(2S,3S)-3-carboxylato-3-{[(3S)-3-carboxylato-3-hydroxypropyl]azaniumyl}-2-hydroxypropyl]azetidinium-2-carboxylate; mugineate

KEGG C15500; MetaCyc CPD-7231; ChEBI 77826

Formed in:
- O2 + 2-Oxoglutarate + 2'-Deoxymugineic acid => CO2 + Succinate + Mugineic acid (rxn04966, EC 1.14.11.24)
Consumed in:
- O2 + 2-Oxoglutarate + Mugineic acid => CO2 + Succinate + 3-Epihydroxymugineic acid (rxn04967, EC 1.14.11.25)